Glycolysis/ Gluconeogenesis in Acinetobacter baumannii ATCC 19606 = CIP 70.34 = JCM 6841
Subsystem of Curated model of A. baumannii ATCC 19606 (BioModels MODEL2406250008), a genome-scale metabolic model of Acinetobacter baumannii ATCC 19606 = CIP 70.34 = JCM 6841. It holds 1 reaction and 2 genes.

1. Pyruvate dehydrogenase E2 component (dihydrolipoamideacetyltransferase), EC 2.3.1.12
   CoA + S-Acetyldihydrolipoamide => Enzyme N6-(dihydrolipoyl)lysine + Acetyl-CoA  (cytoplasm)
   Genes: PROKKA_01226 or PROKKA_02977

Genes: PROKKA_01226, PROKKA_02977